Organism: Homo sapiens
Source: CORUM
Cell line: 293T cells
Purification: coimmunoprecipitation
Reference: PMID 15454084

Subunits (2):
- RYK (receptor like tyrosine kinase): Tyrosine-protein kinase RYK
- WNT1 (Wnt family member 1): Proto-oncogene Wnt-1

Complex: RYK-WNT1 complex
Functions: Wnt signaling pathway
